Relations of Homo sapiens 3-hydroxy-L-aspartate residue in HumanCyc, through Pathway Commons
Pathway Commons derived these pairs by rule from the database's reactions. Any PMIDs belong to those reactions, and may not test the pair.

3-hydroxy-L-aspartate residue is produced from 2-oxoglutarate(2-).